Pathway figure: Overview of an algal cell in the light, showing the main metabolic processes
Paper: Metabolic modeling of Chlamydomonas reinhardtii: energy requirements for photoautotrophic growth and maintenance. Anna M. J. Kliphuis, et al. J Appl Phycol. 2012 Apr;24(2):253-266. PMC3289792, F2
Possible Homo sapiens genes, matched automatically to the figure's text: GNA12, GRN, RASA1, RGS6, DECR1, ATP8A2

Caption: Overview of an algal cell in the light, showing the main metabolic processes. Only the chloroplast and the cytosol were modeled as cell compartments; therefore, mitochondrial processes such as respiration through the electron transport chain were placed in the cytosol. Light is fixed in the chloroplast, yielding O2, ATP, and NADPH. These are needed for the fixation of carbon dioxide in the Calvin cycle into glyceraldehyde 3-phosphate (GAP). GAP can be transported to the cytosol to be converted into building blocks for biomass. Lipids are formed through glycolysis and the tricarboxylic acid (TCA) cycle. Nitrate is taken up by the cell and converted into glutamate which in turn can be converted to protein and chlorophyll. GAP can be converted to glucose 6-phosphate (G6P) from which carbohydrates are formed. G6P can also enter the pentose phosphate pathway (PPP) which yields NADPH, DNA and RNA. Electrons are carried by NADH and FADH2 to the mitochondrial electron transport chain, yielding ATP by taking up O2
